GP 47779 (cpd04664) in ModelSEED biochemistry

formula C15H14N2O2, charge 0, mass 254.0; SMILES NC(=O)N1c2ccccc2CC(O)c2ccccc21; InChIKey BMPDWHIDQYTSHX-UHFFFAOYSA-N

Synonyms: 10-Hydroxycarbamazepine; 10-Hydroxycarbazepine

KEGG C07493

Consumed in:
- GP 47779 => 2 H+ + Oxcarbazepine (rxn11849)
- GP 47779 => Dihydroxycarbazepine (rxn11850)